A KEGG ortholog group

Functional classification
KEGG Orthology (KO) > Brite Hierarchies > Protein families: signaling and cellular processes > Ion channels
Ion channels > Voltage-gated cation channels > Potassium channel, voltage-gated (Kv)

Name of this ortholog: potassium voltage-gated channel Eag-related subfamily H member 4
KEGG ortholog K04907
Symbol: KCNH4, KV12.3

Genes in model organisms
Homo sapiens (human): KCNH4
Mus musculus (house mouse): Kcnh4
Rattus norvegicus (rat): Kcnh4
Danio rerio (zebrafish): kcnh4a, kcnh4b

Cross-references
GO: 0005249
TC: 1.A.1.20

References
Miyake A et al. New ether-a-go-go K(+) channel family members localized in human telencephalon. J Biol Chem 274:25018-25 (1999) PMID:10455180
